Biosynthesis of PI (via CDP-DAG)
================================

LIPID MAPS lipid pathway, Mus musculus gene symbols.

Start: LPA [1-acyl-sn-glycero-3-phosphate], LMGP10050000, formed by Gpam
1. LPA => PA [1,2-diacyl-sn-glycero-3-phosphate], LMGP10010000; enzyme: Agpat4, Agpat6
2. PA => CDP-diacyl glycerol [1,2-diacyl-sn-glycero-3-cytidine-5'-diphosphate], LMGP13010000; enzyme: Cds1
3. CDP-diacyl glycerol => PI [1,2-diacyl-sn-glycero-3-phospho-(1'-myo-inositol)], LMGP06010000; enzyme: Cdipt